Tryptophan
Sus scrofa, Comparative Toxicogenomics Database, MeSH D014364

Effects on cell and tissue processes:
- [bisphenol A affects amino acid metabolic process] which results in decreased abundance of Tryptophan, in Endometrium, Cells, Cultured, Organoids (PMID 38848930)
- [bisphenol A affects amino acid metabolic process] which results in decreased secretion of Tryptophan, in Endometrium, Cells, Cultured, Organoids, Extracellular Fluid (PMID 38848930)
- [deoxynivalenol affects amino acid metabolic process] which affects the abundance of Tryptophan, in Jejunum, Enterocytes, Cell Line (PMID 37257635)
- [bisphenol A affects cellular amino acid homeostasis] which results in decreased export of Tryptophan, in Trophoblasts, Cell Line (PMID 32710935)
- [Bungarotoxins affects metabolic process] which results in decreased abundance of Tryptophan, in Serum (PMID 34343594)
